OptFlux repository model iWV1314: Galactose/Galactitol metabolism
Organism: an organism that the file does not name
28 reactions and 25 genes.

1. Tagatose kinase, EC 2.7.1.101
   tagatose_C6H12O12 + ATP_C10H16N5O13P3 <=> tagatose 6-phosphate_C6H13O9P + ADP_C10H15N5O10P2  (cytosol)

2. Phosphofructokinase, EC 2.7.1.11
   tagatose 6-phosphate_C6H13O9P + ATP_C10H16N5O13P3 <=> D-tagatofuranose 1,6-bisphosphate_C6H14O12P2 + ADP_C10H15N5O10P2  (cytosol)
   Genes: AO090003001390

3. Tagatose-bisphosphate aldolase, EC 4.1.2.40
   D-tagatofuranose 1,6-bisphosphate_C6H14O12P2 <=> glycerone phosphate_C3H7O6P + D-glyceraldehyde 3-phosphate_C3H7O6P  (cytosol)
   Genes: AO090009000324

4. Tagatose-bisphosphate aldolase, EC 4.1.2.40
   D-tagatofuranose 1,6-bisphosphate_C6H14O12P2 <=> glycerone phosphate_C3H7O6P + D-glyceraldehyde 3-phosphate_C3H7O6P  (cytosol)
   Genes: AO090009000065

5. Tagatose-bisphosphate aldolase, EC 4.1.2.40
   D-tagatofuranose 1,6-bisphosphate_C6H14O12P2 <=> glycerone phosphate_C3H7O6P + D-glyceraldehyde 3-phosphate_C3H7O6P  (cytosol)
   Genes: AO090701000462

6. Phosphoglucomutase, EC 5.4.2.2
   alpha-D-glucose 6-phosphate_C6H13O9P <=> alpha-D-glucose 1-phosphate_C6H13O9P  (cytosol)
   Genes: AO090011000487

7. Phosphoglucomutase, EC 5.4.2.2
   alpha-D-glucose 6-phosphate_C6H13O9P <=> alpha-D-glucose 1-phosphate_C6H13O9P  (cytosol)
   Genes: AO090003000746

8. UDP glucose pyrophosphorylase, EC 2.7.7.9
   alpha-D-glucose 1-phosphate_C6H13O9P + UTP_C9H15N2O15P3 <=> UDP-glucose_C15H24N2O17P2 + diphosphate_H4O7P2  (cytosol)
   Genes: AO090038000558

9. UTP-galactose-1-phosphate uridylyltransferase, EC 2.7.7.10
   alpha-D-galactose 1-phosphate_C6H13O9P + UTP_C9H15N2O15P3 <=> UDP-D-galactose_C15H24N2O17P2 + diphosphate_H4O7P2  (cytosol)
   Genes: AO090026000490

10. UDP-glucose 4-epimerase, EC 5.1.3.2
   UDP-D-galactose_C15H24N2O17P2 <=> UDP-glucose_C15H24N2O17P2  (cytosol)
   Genes: AO090005001490

11. UDP-glucose 4-epimerase, EC 5.1.3.2
   UDP-D-galactose_C15H24N2O17P2 <=> UDP-glucose_C15H24N2O17P2  (cytosol)
   Genes: AO090010000463

12. UDP-glucose 4-epimerase, EC 5.1.3.2
   UDP-D-galactose_C15H24N2O17P2 <=> UDP-glucose_C15H24N2O17P2  (cytosol)
   Genes: AO090003001495

13. UTP-galactose-1-phosphate uridylyltransferase, EC 2.7.7.12
   alpha-D-galactose 1-phosphate_C6H13O9P + UDP-glucose_C15H24N2O17P2 <=> UDP-D-galactose_C15H24N2O17P2 + alpha-D-glucose 1-phosphate_C6H13O9P  (cytosol)
   Genes: AO090026000490

14. Phosphoglucomutase, EC 5.4.2.2
   alpha-D-glucose 6-phosphate_C6H13O9P <=> alpha-D-glucose 1-phosphate_C6H13O9P  (cytosol)
   Genes: AO090001000101

15. Alpha-galactosidase, EC 3.2.1.22
   melibiose_C12H22O11 + H2O_H2O => alpha-D-glucose_C6H12O6 + D-galactose_C6H12O6  (cytosol)
   Genes: AO090010000684

16. Aldehyde reductase, EC 1.1.1.21
   NADPH_C21H30N7O17P3 + D-galactose_C6H12O6 <=> NADP(+)_C21H28N7O17P3 + galactitol_C6H14O6  (cytosol)
   Genes: AO090020000624

17. Xylose reductase, EC 1.1.1.21
   NADPH_C21H30N7O17P3 + D-galactose_C6H12O6 <=> NADP(+)_C21H28N7O17P3 + galactitol_C6H14O6  (cytosol)
   Genes: AO090023000264

18. Aldehyde reductase, EC 1.1.1.21
   NADPH_C21H30N7O17P3 + D-galactose_C6H12O6 <=> NADP(+)_C21H28N7O17P3 + galactitol_C6H14O6  (cytosol)
   Genes: AO090023000394

19. Aldehyde reductase, EC 1.1.1.21
   NADPH_C21H30N7O17P3 + D-galactose_C6H12O6 <=> NADP(+)_C21H28N7O17P3 + galactitol_C6H14O6  (cytosol)
   Genes: AO090012000869

20. Galactokinase, EC 2.7.1.6
   ATP_C10H16N5O13P3 + D-galactose_C6H12O6 => alpha-D-galactose 1-phosphate_C6H13O9P + ADP_C10H15N5O10P2  (cytosol)
   Genes: AO090003000570

21. Galactose oxidase, EC 1.1.3.9
   oxygen + D-galactose_C6H12O6 => D-galactonate_C6H12O7 + hydrogen peroxide_H2O2  (cytosol)
   Genes: AO090011000020

22. Galactose oxidase, EC 1.1.3.9
   oxygen + D-galactose_C6H12O6 => D-galactonate_C6H12O7 + hydrogen peroxide_H2O2  (cytosol)
   Genes: AO090308000021

23. Alpha-galactosidase, EC 3.2.1.22
   melibiose_C12H22O11 + H2O_H2O => alpha-D-glucose_C6H12O6 + D-galactose_C6H12O6  (cytosol)
   Genes: AO090011000063

24. Beta-fructofuranosidase, EC 3.2.1.26
   raffinose_C18H32O16 + H2O_H2O => melibiose_C12H22O11 + D-fructose_C6H12O6  (extracellular)
   Genes: AO090701000400

25. Alpha-galactosidase, EC 3.2.1.22
   melibiose_C12H22O11 + H2O_H2O => D-galactose_C6H12O6 + alpha-D-glucose_C6H12O6  (extracellular)
   Genes: AO090003001305

26. Alpha-galactosidase, EC 3.2.1.22
   melibiose_C12H22O11 + H2O_H2O => D-galactose_C6H12O6 + alpha-D-glucose_C6H12O6  (extracellular)
   Genes: AO090005000217

27. Alpha-galactosidase, EC 3.2.1.22
   melibiose_C12H22O11 + H2O_H2O => D-galactose_C6H12O6 + alpha-D-glucose_C6H12O6  (extracellular)
   Genes: AO090023000151

28. Beta-fructofuranosidase, EC 3.2.1.26
   sucrose_C12H22O11 + H2O_H2O => alpha-D-glucose_C6H12O6 + D-fructose_C6H12O6  (extracellular)
   Genes: AO090701000400